Aromatic compound metabolism in Pseudomonas fluorescens

Class: Aromatic compound metabolism

Member: Styrene monooxygenase StyA, gene styA, UniProt O06834, EC 1.14.14.11
  styrene + FADH2 + O2 = (S)-styrene oxide + FAD + H2O + H(+) [RHEA:31727] PMID:9172343
  Evidence for the pathway: experimental (PMID:9172343)
Member: NADH-dependent flavin reductase StyB, gene styB, UniProt O06835, EC 1.5.1.36
  a reduced flavin + NAD(+) = an oxidized flavin + NADH + 2 H(+) [RHEA:31303] PMID:9172343
  Function: Reductase component of a two-component system that catalyzes the first step in the aerobic styrene degradation pathway by enantioselective epoxidation of the vinyl side chain. Utilizes NADH to reduce FAD, which is then transferred to the styrene monooxygenase StyA.
  Evidence for the pathway: experimental (PMID:9172343)
Member: Styrene-oxide isomerase, gene styC, UniProt O06836, EC 5.3.99.7
  styrene oxide = 2-phenylacetaldehyde [RHEA:21604] PMID:9172343
  Location: Membrane; Multi-pass membrane protein
  Function: Epoxystyrene isomerase that catalyzes the second step in the aerobic styrene degradation pathway by converting epoxystyrene to phenylacetaldehyde.
  Evidence for the pathway: experimental (PMID:9172343)
Member: Phenylacetaldehyde dehydrogenase, gene styD, UniProt O06837, EC 1.2.1.39
  2-phenylacetaldehyde + NAD(+) + H2O = 2-phenylacetate + NADH + 2 H(+) [RHEA:21392] PMID:9172343
  Evidence for the pathway: experimental (PMID:9172343)
